Organism: Pseudomonas aeruginosa PAO1
Location: Cytoplasmic
General function: regulation of transcription, DNA-templated
Specific function: sequence-specific DNA binding transcription factor activity, sequence-specific DNA binding

Protein: probable transcriptional regulator (PA3965)